Curated chemical-gene interactions, Comparative Toxicogenomics Database
Organism: Homo sapiens

Effects on cell and tissue processes:
- the compound promotes the reaction [rucaparib results in decreased cellular metabolic process], in Ovary, Cell Line, Tumor (PMID 32927276)

Compound: 4-(1-acetyl-4-((4-chlorophenyl)amino)-2-methyl-1,2,3,4-tetrahydroquinolin-6-yl)benzoic acid (MeSH C000593790)
